Cytochrome b561 homolog 1 (yodB, b1974, UniProt P76345)

Organism: Escherichia coli K-12 MG1655
General function: respiratory electron transport chain

Gene Ontology
Function: integral component of membrane; metal ion binding; plasma membrane; respiratory electron transport chain